Type: protein
Organism: Homo sapiens

Curated causal relations that act on it:
PRKACA (cAMP-dependent protein kinase catalytic subunit alpha) down-regulates the activity of [this protein] by phosphorylation at Ser191 (ARAAARLsLTDPLVA).
  Evidence (PMID 2504723; in vitro): Platelet glycoprotein Ib beta is phosphorylated on serine 166 by cyclic AMP-dependent protein kinase. phosphorylation of this residue may contribute to the inhibitory actions of cyclic AMP by inhibiting collagen-induced polymerization of actin.

Regulated entity: GP1BB
Identifier: P13224
Protein name: Platelet glycoprotein Ib beta chain